Organism: Geomys texensis (Llano pocket gopher)

Member: Cytochrome c oxidase subunit 1, gene MT-CO1, UniProt Q6EGH8, EC 7.1.1.9
  4 Fe(II)-[cytochrome c] + O2 + 8 H(+)(in) => 4 Fe(III)-[cytochrome c] + 2 H2O + 4 H(+)(out) [RHEA:11436]
  Cofactors: heme, Cu cation
  Location: Mitochondrion inner membrane; Multi-pass membrane protein
  Evidence for the pathway: by similarity

Pathway: oxidative phosphorylation (energy metabolism) in Geomys texensis (Llano pocket gopher).
